# 17q25.3
Organism: Homo sapiens
Source: CancerGeneCensus, chr band

Members (4):
ASPSCR1, CANT1, RNF213, SEPTIN9